# 1,4-beta-D-mannooligosaccharide:phosphate alpha-D-mannosyltransferase
KEGG reaction R10811

Equation:
1,4-beta-D-Mannooligosaccharide(n) + (n-2) Orthophosphate <=> Mannobiose + (n-2) D-Mannose 1-phosphate

Compounds:
  Orthophosphate (C00009, H3PO4)
  D-Mannose 1-phosphate (C00636, C6H13O9P)
  1,4-beta-D-Mannooligosaccharide (C17207, H2O(C6H10O5)n)
  Mannobiose (C20861, C12H22O11)

Substrate-product pairs:
  1,4-beta-D-Mannooligosaccharide / Mannobiose (RC00049)

Enzymes:
  beta-1,4-mannooligosaccharide phosphorylase (EC 2.4.1.319)

Orthologs:
  beta-1,4-mannooligosaccharide/beta-1,4-mannosyl-N-acetylglucosamine phosphorylase (mp2, K18785)
